# CABIN1
Type: protein
Organism: Homo sapiens
Identifier: Q9Y6J0
Protein name: Calcineurin-binding protein cabin-1

Targets:
CABIN1 down-regulates MEF2A (indirect). PMID 17172641
CABIN1 down-regulates MEF2C (indirect). PMID 17172641
CABIN1 down-regulates MEF2D (indirect). PMID 17172641
CABIN1 is a component of HIRA complex 1 (complex). PMID 30285846
CABIN1 is a component of HIRA complex 2 (complex). PMID 30285846